EC 1.13.11.33: arachidonate 15-lipoxygenase (BRENDA) (part 3 of 9)
Reaction: arachidonate + O2 = (5Z,8Z,11Z,13E)-(15S)-15-hydroperoxyicosa-5,8,11,13-tetraenoate

Coffa, G.; Brash, A.R. A single active site residue directs oxygenation stereospecificity in lipoxygenases: Stereocontrol is linked to the position of oxygenation (2004), Proc. Natl. Acad. Sci. USA, 101, 15579-15584.
Organisms: Homo sapiens
Substrates and products: arachidonic acid + O2 -> (15S)-hydroperoxy-(5Z,8Z,11Z,13E)-eicosatetraenoic acid (product: the mutant enzyme A416G converts arachidonic acid to (11R)-hydroperoxy-(5Z,8Z,11Z,13E)-eicosatetraenoic acid and (15S)-hydroperoxy-(5Z,8Z,11Z,13E)-eicosatetraenoic acid in a 1.5:1 ratio)
kcat: 3 s-1 for arachidonate (mutant enzyme A416G); 14 s-1 for arachidonate (wild-type enzyme)
Variants: A416T (inactive mutant protein); A416V (inactive mutant protein); A417G (the mutant enzyme converts arachidonic acid to (11R)-hydroperoxy-(5Z,8Z,11Z,13E)-eicosatetraenoic acid and (15S)-hydroperoxy-(5Z,8Z,11Z,13E)-eicosatetraenoic acid in a 1.5:1 ratio. The wild.type enzyme converts arachidonic acid exlusively (15S)-Hydroperoxy-(5Z,8Z,11Z,13E)-eicosatetraenoic acid. Turnover number for arachidonic acid is 4.6fold lower than that of the wild-type enzyme, no significant change in Km-value)
Cloning: expression in Escherichia coli
Names used: 15-LOX-2

Vance, R.E.; Hong, S.; Gronert, K.; Serhan, C.N.; Mekalanos, J.J. The opportunistic pathogen Pseudomonas aeruginosa carries a secretable arachidonate 15-lipoxygenase (2004), Proc. Natl. Acad. Sci. USA, 101, 2135-2139.
Organisms: Pseudomonas aeruginosa
Natural substrates and products: production of antiinflammatory lipid mediators by the enzyme may be a general strategy by which pathogens regulate the host-pathogen relationship
Substrates and products: arachidonic acid + O2 -> (15S)-hydroperoxy-(5Z,8Z,11Z,13E)-eicosatetraenoic acid
Localisation: extracellular (a significant fraction of the active protein is secreted extracellularly by an Xcp-dependent process); periplasm (predominantly localized in)
Names used: arachidonate 15-lipoxygenase; LoxA

Aggarwal, N.T.; Holmes, B.B.; Cui, L.; Viita, H.; Yla-Herttuala, S.; Campbell, W.B. Adenoviral expression of 15-lipoxygenase-1 in rabbit aortic endothelium: role in arachidonic acid-induced relaxation (2007), Am. J. Physiol. Heart Circ. Physiol., 292, H1033-H1041.
Organisms: Homo sapiens
Substrates and products: arachidonate + O2 -> (5Z,8Z,11Z,13E)-(15S)-15-hydroperoxyeicosa-5,8,11,13-tetraenoate
Source tissue: aorta endothelium
Molecular weight: 75000 Da (SDS-PAGE)
Cloning: expressed in rabbit aorta endothelium
Names used: 15-lipoxygenase; 15-LO

Reinhold, S.W.; Vitzthum, H.; Filbeck, T.; Wolf, K.; Lattas, C.; Riegger, G.A.; Kurtz, A.; Kraemer, B.K. Gene expression of 5-, 12-, and 15-lipoxygenases and leukotriene receptors along the rat nephron (2006), Am. J. Physiol. Renal Physiol., 290, F864-F872.
Organisms: Rattus norvegicus
Protein: Alox15b (Q8K4F2)
Substrates and products: arachidonate + O2 -> (5Z,8Z,11Z,13E)-(15S)-15-hydroperoxyeicosa-5,8,11,13-tetraenoate
Source tissue: nephron
Names used: 15-lipoxygenase; 15-LOX-2

Utenova, B.T.; Malterud, K.E.; Rise, F. Antioxidant activity of O-protected derivatives of (-)-epigallocatechin-3-gallate: inhibition of soybean and rabbit 15-lipoxygenases (2007), ARKIVOC, 2007, 6-16.
Organisms: Oryctolagus cuniculus
Substrates and products: arachidonate + O2 -> (5Z,8Z,11Z,13E)-(15S)-15-hydroperoxyeicosa-5,8,11,13-tetraenoate
Inhibitors (-): (-)-5,7-O-diacetyl-3',4',5'-O-triacetylepigallocatechin-3-O-(3'',4'',5''-O-triacetyl)gallate (IC50: 0.061 mM); (-)-5,7-O-dibutyryl-3',4',5'-O-tributyrylepigallocatechin-3-O-(3'',4'',5''-O-tributyryl) gallate (IC50: 0.033 mM); (-)-5,7-O-dimethyl-3',4',5'-O-trimethylepigallocatechin-3-O-(3'',4'',5''-O-trimethyl) gallate (IC50: 0.03 mM); (-)-5,7-O-dipropionyl-3',4',5'-O-tripropionylepigallocatechin-3-O-(3'',4'',5''-O-tripropionyl) gallate (IC50: 0.031 mM); (-)-epigallocatechin-3-gallate (IC50: 0.1 mM)
IC50: 0.03 mM for (-)-5,7-O-dimethyl-3',4',5'-O-trimethylepigallocatechin-3-O-(3'',4'',5''-O-trimethyl) gallate (IC50: 0.03 mM); 0.031 mM for (-)-5,7-O-dipropionyl-3',4',5'-O-tripropionylepigallocatechin-3-O-(3'',4'',5''-O-tripropionyl) gallate (IC50: 0.031 mM); 0.033 mM for (-)-5,7-O-dibutyryl-3',4',5'-O-tributyrylepigallocatechin-3-O-(3'',4'',5''-O-tributyryl) gallate (IC50: 0.033 mM); 0.061 mM for (-)-5,7-O-diacetyl-3',4',5'-O-triacetylepigallocatechin-3-O-(3'',4'',5''-O-triacetyl)gallate (IC50: 0.061 mM); 0.1 mM for (-)-epigallocatechin-3-gallate (IC50: 0.1 mM)
Source tissue: reticulocyte
Names used: 15-lipoxygenase; 15-LO

Tang, X.; Holmes, B.B.; Nithipatikom, K.; Hillard, C.J.; Kuhn, H.; Campbell, W.B. Reticulocyte 15-lipoxygenase-I is important in acetylcholine-induced endothelium-dependent vasorelaxation in rabbit aorta (2006), Arterioscler. Thromb. Vasc. Biol., 26, 78-84.
Organisms: Oryctolagus cuniculus
Substrates and products: arachidonate + O2 -> (5Z,8Z,11Z,13E)-(15S)-15-hydroperoxyeicosa-5,8,11,13-tetraenoate; linoleic acid + O2 -> ?
Inhibitors (-): cinnamyl-3,4-dihydroxy-a-cyanocinnamate; ebselen; nordihydroguaiaretic acid
KM: 0.0022 mM for arachidonate (in HEPES buffer at 23°C); 0.0235 mM for linoleic acid (in HEPES buffer at 23°C)
Source tissue: aorta endothelium; reticulocyte
Molecular weight: 75000 Da (SDS-PAGE)
Names used: 15-lipoxygenase-I; 15-LO-I

Andersson, E.; Schain, F.; Svedling, M.; Claesson, H.; Forsell, P.K. Interaction of human 15-lipoxygenase-1 with phosphatidylinositol bisphosphates results in increased enzyme activity (2006), Biochim. Biophys. Acta, 1761, 1498-1505.
Organisms: Homo sapiens
Substrates and products: arachidonate + O2 -> (5Z,8Z,11Z,13E)-(15S)-15-hydroperoxyeicosa-5,8,11,13-tetraenoate; linoleic acid + O2 -> (not stated)
Metals and ions: Ca2+ 1 mM
Activators (+): phosphatidylinositol-3,4-bisphosphate 0.02 mM, 3fold activity increase, in the presence of Ca2+; phosphatidylinositol-4,5-bisphosphate 0.02 mM, 3fold activity increase, in the presence of Ca2+
Localisation: membrane
Source tissue: dendritic cell
Cloning: expressed in Sf9 cells
Purification: Resource-Q 5 column chromatography
Names used: 15-lipoxygenase-1; 15-LO-1

Deschamps, J.D.; Kenyon, V.A.; Holman, T.R. Baicalein is a potent in vitro inhibitor against both reticulocyte 15-human and platelet 12-human lipoxygenases (2006), Bioorg. Med. Chem., 14, 4295-4301.
Organisms: Homo sapiens
Substrates and products: arachidonate + O2 -> (5Z,8Z,11Z,13E)-(15S)-15-hydroperoxyeicosa-5,8,11,13-tetraenoate
Inhibitors (-): apigenin (IC50: 0.0034 mM without Triton X-100, IC50: 0.0003 mM in the presence of 0.01% Triton X-100); baicalein (potent inhibitor, IC50: 0.0016 mM without Triton X-100, IC50: 0.038 mM in the presence of 0.01% Triton X-100)
Ki: 0.00018 mM for baicalein; 0.0011 mM for baicalein (in the presence of 0.01% Triton X-100); 0.002 mM for apigenin
IC50: 0.0003-100 mM for apigenin (IC50: 0.0034 mM without Triton X-100, IC50: 0.0003 mM in the presence of 0.01% Triton X-100); 0.038-100 mM for baicalein (potent inhibitor, IC50: 0.0016 mM without Triton X-100, IC50: 0.038 mM in the presence of 0.01% Triton X-100)
Source tissue: reticulocyte
Names used: 15-hLO-1; 15-lipoxygenase-1

Weinstein, D.S.; Liu, W.; Gu, Z.; Langevine, C.; Ngu, K.; Fadnis, L.; Combs, D.W.; Sitkoff, D.; Ahmad, S.; Zhuang, S.; Chen, X.; Wang, F.L.; Loughney, D.A.; Atwal, K.S.; Zahler, R.; Macor, J.E.; Madsen, C.S.; Murugesan, N. Tryptamine and homotryptamine-based sulfonamides as potent and selective inhibitors of 15-lipoxygenase (2005), Bioorg. Med. Chem. Lett., 15, 1435-1440.
Organisms: Oryctolagus cuniculus
Substrates and products: arachidonate + O2 -> (5Z,8Z,11Z,13E)-(15S)-15-hydroperoxyeicosa-5,8,11,13-tetraenoate; linoleic acid + O2 -> ?
Inhibitors (-): (-)-jaspic acid (IC50: 0.0014 mM); 2-(1H-indol-3-yl)-N-[(4-pentylphenyl)sulfonyl]acetamide; 2-[2-(1H-indol-3-yl)ethyl]-1H-isoindole-1,3(2H)-dione; 2-[2-(2-bromo-1H-indol-3-yl)ethyl]-1H-isoindole-1,3(2H)-dione; 2-[2-[2-(1-benzofuran-2-yl)-1H-indol-3-yl]ethyl]-1H-isoindole-1,3(2H)-dione; 2-[3-(1H-indol-3-yl)propyl]-1H-isoindole-1,3(2H)-dione; 3-(2-[[(4-pentylphenyl)sulfonyl]amino]ethyl)-1H-indole-6-carboxylic acid; 3-[1-[(4-pentylphenyl)sulfonyl]pyrrolidin-3-yl]-1H-indole; 4'-butyl-N-[2-(1H-indol-3-yl)ethyl]biphenyl-4-sulfonamide (IC50: 0.00053 mM in the presence of arachidonate, IC50: 0.0002 mM in the presence of linoleic acid); 4'-ethyl-N-[2-(1H-indol-3-yl)ethyl]biphenyl-4-sulfonamide (IC50: 0.00026 mM in the presence of arachidonate, IC50: 0.00047 mM in the presence of linoleic acid); 4'-tert-butyl-N-[2-(1H-indol-3-yl)ethyl]biphenyl-4-sulfonamide (IC50: 0.00027 mM in the presence of arachidonate, IC50: 0.00023 mM in the presence of linoleic acid); 4-([2-[2-(1-benzofuran-2-yl)-1H-indol-3-yl]ethyl]sulfamoyl)-N-(3-hydroxypropyl)benzamide; 4-([2-[2-(1-benzofuran-2-yl)-1H-indol-3-yl]ethyl]sulfamoyl)-N-(4-methoxyphenyl)benzamide; 4-([2-[2-(1-benzofuran-2-yl)-1H-indol-3-yl]ethyl]sulfamoyl)-N-butylbenzamide; 4-([2-[2-(1-benzofuran-2-yl)-1H-indol-3-yl]ethyl]sulfamoyl)-N-cyclohexylbenzamide; 4-([2-[2-(1-benzofuran-2-yl)-1H-indol-3-yl]ethyl]sulfamoyl)-N-phenylbenzamide; 4-([2-[2-(1-benzofuran-2-yl)-1H-indol-3-yl]ethyl]sulfamoyl)-N-[3-(dimethylamino)propyl]benzamide; 4-([2-[2-(4-methoxyphenyl)-1H-indol-3-yl]ethyl]sulfamoyl)benzoic acid; 4-bromo-N-[2-(1H-indol-3-yl)ethyl]benzenesulfonamide; 4-butyl-N-[2-(1H-indol-3-yl)ethyl]benzenesulfonamide (IC50: 0.00307 mM in the presence of arachidonate, IC50: 0.004 mM in the presence of linoleic acid); 4-butyl-N-[2-[2-(4-methoxyphenyl)-1H-indol-3-yl]ethyl]benzenesulfonamide; 4-ethyl-N-[2-(1H-indol-3-yl)ethyl]benzenesulfonamide (IC50: 0.01 mM in the presence of arachidonate, IC50: 0.01 mM in the presence of linoleic acid); 4-pentyl-N-(2-[2-[4-(trifluoromethyl)phenyl]-1H-indol-3-yl]ethyl)benzenesulfonamide; 4-pentyl-N-[2-(2-phenyl-1H-indol-3-yl)ethyl]benzenesulfonamide; 4-pentyl-N-[2-(2-quinolin-3-yl-1H-indol-3-yl)ethyl]benzenesulfonamide; 4-pentyl-N-[2-[5-(1H-pyrrol-2-yl)-1H-indol-3-yl]ethyl]benzenesulfonamide; dansyl tryptamine (IC50: 0.00373 mM); jaspaquinol (IC50: 0.0003 mM); methyl 3-(2-[[(4-pentylphenyl)sulfonyl]amino]ethyl)-1H-indole-6-carboxylate; N-[2-(1H-indol-3-yl)-1-methylethyl]-4-pentylbenzenesulfonamide; N-[2-(1H-indol-3-yl)ethyl]-2'-methylbiphenyl-4-sulfonamide (IC50: 0.00092 mM in the presence of arachidonate, IC50: 0.00046 mM in the presence of linoleic acid); N-[2-(1H-indol-3-yl)ethyl]-3'-methylbiphenyl-4-sulfonamide (IC50: 0.00045 mM in the presence of arachidonate, IC50: 0.00032 mM in the presence of linoleic acid); N-[2-(1H-indol-3-yl)ethyl]-4'-(1-methylethyl)biphenyl-4-sulfonamide (IC50: 0.00028 mM in the presence of arachidonate, IC50: 0.00014 mM in the presence of linoleic acid); N-[2-(1H-indol-3-yl)ethyl]-4'-(2-methylpropyl)biphenyl-4-sulfonamide (IC50: 0.00091 mM in the presence of arachidonate, IC50: 0.00017 mM in the presence of linoleic acid); N-[2-(1H-indol-3-yl)ethyl]-4'-methoxybiphenyl-4-sulfonamide (IC50: 0.0015 mM in the presence of arachidonate, IC50: 0.00109 mM in the presence of linoleic acid); N-[2-(1H-indol-3-yl)ethyl]-4'-methylbiphenyl-4-sulfonamide (IC50: 0.00047 mM in the presence of linoleic acid); N-[2-(1H-indol-3-yl)ethyl]-4-methylbenzenesulfonamide (IC50: 0.01 mM in the presence of arachidonate, IC50: 0.01 mM in the presence of linoleic acid); N-[2-(1H-indol-3-yl)ethyl]-4-pentylbenzenesulfonamide (IC50: 0.00042 mM in the presence of arachidonate, IC50: 0.00102 mM in the presence of linoleic acid); N-[2-(1H-indol-3-yl)ethyl]-4-propylbenzenesulfonamide (IC50: 0.00313 mM in the presence of arachidonate, IC50: 0.0032 mM in the presence of linoleic acid); N-[2-(1H-indol-3-yl)ethyl]-N-methyl-4-pentylbenzenesulfonamide; N-[2-(1H-indol-3-yl)ethyl]biphenyl-4-sulfonamide (IC50: 0.0034 mM in the presence of arachidonate, IC50: 0.0042 mM in the presence of linoleic acid)
Inhibitors (-): N-[2-(2-dibenzo[b,d]furan-2-yl-1H-indol-3-yl)ethyl]-4-pentylbenzenesulfonamide; N-[2-(5-fluoro-1H-indol-3-yl)ethyl]-4-pentylbenzenesulfonamide; N-[2-(5-methyl-1H-indol-3-yl)ethyl]-4-pentylbenzenesulfonamide; N-[2-(6-fluoro-1H-indol-3-yl)ethyl]-4-pentylbenzenesulfonamide; N-[2-(7-methyl-1H-indol-3-yl)ethyl]-4-pentylbenzenesulfonamide; N-[2-[2-(1-benzofuran-2-yl)-1-methyl-1H-indol-3-yl]ethyl]-4-pentylbenzenesulfonamide; N-[2-[2-(1-benzofuran-2-yl)-1H-indol-3-yl]ethyl]-4-(hydrazinocarbonyl)benzenesulfonamide; N-[2-[2-(1-benzofuran-2-yl)-1H-indol-3-yl]ethyl]-4-bromobenzenesulfonamide; N-[2-[2-(1-benzofuran-2-yl)-1H-indol-3-yl]ethyl]-4-methylbenzenesulfonamide; N-[2-[2-(1-benzofuran-2-yl)-1H-indol-3-yl]ethyl]-4-pentylbenzenesulfonamide; N-[2-[2-(1-benzofuran-2-yl)-1H-indol-3-yl]ethyl]-4-pyridin-4-ylbenzenesulfonamide; N-[2-[2-(2,5-dimethoxyphenyl)-1H-indol-3-yl]ethyl]-4-pentylbenzenesulfonamide; N-[2-[2-(4-chlorophenyl)-1H-indol-3-yl]ethyl]-4-pentylbenzenesulfonamide; N-[2-[2-(4-ethoxyphenyl)-1H-indol-3-yl]ethyl]-4-pentylbenzenesulfonamide; N-[2-[2-(4-methoxyphenyl)-1H-indol-3-yl]ethyl]-4-methylbenzenesulfonamide; N-[2-[2-(4-methoxyphenyl)-1H-indol-3-yl]ethyl]-4-pentylbenzenesulfonamide; N-[2-[2-(4-methoxyphenyl)-1H-indol-3-yl]ethyl]biphenyl-4-sulfonamide; N-[3-(1H-indol-3-yl)propyl]-4-pentylbenzenesulfonamide; N-[3-[2-(1-benzofuran-2-yl)-1H-indol-3-yl]propyl]-4-pentylbenzenesulfonamide; N-[3-[2-(1-benzofuran-2-yl)-1H-indol-3-yl]propyl]biphenyl-4-sulfonamide; N-[4-(1H-indol-3-yl)butyl]-4-pentylbenzenesulfonamide; nordihydroguaiaretic acid (IC50: 0.00011 mM); PD-146176 (IC50: 0.00381 mM)
IC50: 0.00011 mM for nordihydroguaiaretic acid (IC50: 0.00011 mM); 0.00014 mM for N-[2-(1H-indol-3-yl)ethyl]-4'-(1-methylethyl)biphenyl-4-sulfonamide (IC50: 0.00028 mM in the presence of arachidonate, IC50: 0.00014 mM in the presence of linoleic acid); 0.00017 mM for N-[2-(1H-indol-3-yl)ethyl]-4'-(2-methylpropyl)biphenyl-4-sulfonamide (IC50: 0.00091 mM in the presence of arachidonate, IC50: 0.00017 mM in the presence of linoleic acid); 0.0002 mM for 4'-butyl-N-[2-(1H-indol-3-yl)ethyl]biphenyl-4-sulfonamide (IC50: 0.00053 mM in the presence of arachidonate, IC50: 0.0002 mM in the presence of linoleic acid); 0.00023 mM for 4'-tert-butyl-N-[2-(1H-indol-3-yl)ethyl]biphenyl-4-sulfonamide (IC50: 0.00027 mM in the presence of arachidonate, IC50: 0.00023 mM in the presence of linoleic acid); 0.0003 mM for jaspaquinol (IC50: 0.0003 mM); 0.00032 mM for N-[2-(1H-indol-3-yl)ethyl]-3'-methylbiphenyl-4-sulfonamide (IC50: 0.00045 mM in the presence of arachidonate, IC50: 0.00032 mM in the presence of linoleic acid); 0.00046 mM for N-[2-(1H-indol-3-yl)ethyl]-2'-methylbiphenyl-4-sulfonamide (IC50: 0.00092 mM in the presence of arachidonate, IC50: 0.00046 mM in the presence of linoleic acid); 0.00047 mM for 4'-ethyl-N-[2-(1H-indol-3-yl)ethyl]biphenyl-4-sulfonamide (IC50: 0.00026 mM in the presence of arachidonate, IC50: 0.00047 mM in the presence of linoleic acid); 0.00047 mM for N-[2-(1H-indol-3-yl)ethyl]-4'-methylbiphenyl-4-sulfonamide (IC50: 0.00047 mM in the presence of linoleic acid); 0.00102 mM for N-[2-(1H-indol-3-yl)ethyl]-4-pentylbenzenesulfonamide (IC50: 0.00042 mM in the presence of arachidonate, IC50: 0.00102 mM in the presence of linoleic acid); 0.00109 mM for N-[2-(1H-indol-3-yl)ethyl]-4'-methoxybiphenyl-4-sulfonamide (IC50: 0.0015 mM in the presence of arachidonate, IC50: 0.00109 mM in the presence of linoleic acid); 0.0014 mM for (-)-jaspic acid (IC50: 0.0014 mM); 0.0032 mM for N-[2-(1H-indol-3-yl)ethyl]-4-propylbenzenesulfonamide (IC50: 0.00313 mM in the presence of arachidonate, IC50: 0.0032 mM in the presence of linoleic acid); 0.00373 mM for dansyl tryptamine (IC50: 0.00373 mM); 0.00381 mM for PD-146176 (IC50: 0.00381 mM); 0.004 mM for 4-butyl-N-[2-(1H-indol-3-yl)ethyl]benzenesulfonamide (IC50: 0.00307 mM in the presence of arachidonate, IC50: 0.004 mM in the presence of linoleic acid); 0.0042 mM for N-[2-(1H-indol-3-yl)ethyl]biphenyl-4-sulfonamide (IC50: 0.0034 mM in the presence of arachidonate, IC50: 0.0042 mM in the presence of linoleic acid); 0.01 mM for N-[2-(1H-indol-3-yl)ethyl]-4-methylbenzenesulfonamide (IC50: 0.01 mM in the presence of arachidonate, IC50: 0.01 mM in the presence of linoleic acid); 0.01 mM for 4-ethyl-N-[2-(1H-indol-3-yl)ethyl]benzenesulfonamide (IC50: 0.01 mM in the presence of arachidonate, IC50: 0.01 mM in the presence of linoleic acid)
Source tissue: reticulocyte
Names used: 15-lipoxygenase; 15-LO

Shureiqi, I.; Wu, Y.; Chen, D.; Yang, X.L.; Guan, B.; Morris, J.S.; Yang, P.; Newman, R.A.; Broaddus, R.; Hamilton, S.R.; Lynch, P.; Levin, B.; Fischer, S.M.; Lippman, S.M. The critical role of 15-lipoxygenase-1 in colorectal epithelial cell terminal differentiation and tumorigenesis (2005), Cancer Res., 65, 11486-11492.
Organisms: Homo sapiens
Substrates and products: arachidonate + O2 -> (5Z,8Z,11Z,13E)-(15S)-15-hydroperoxyeicosa-5,8,11,13-tetraenoate
Source tissue: colorectal adenoma cell (Caco-2)
Names used: 15-lipoxygenase-1; 15-lipoxygenase-2; 15-LOX-1; 15-LOX-2

Deguchi, A.; Xing, S.W.; Shureiqi, I.; Yang, P.; Newman, R.A.; Lippman, S.M.; Feinmark, S.J.; Oehlen, B.; Weinstein, I.B. Activation of protein kinase G up-regulates expression of 15-lipoxygenase-1 in human colon cancer cells (2005), Cancer Res., 65, 8442-8447.
Organisms: Homo sapiens
Substrates and products: arachidonate + O2 -> (5Z,8Z,11Z,13E)-(15S)-15-hydroperoxyeicosa-5,8,11,13-tetraenoate
Source tissue: colonic cancer cell (SW480)
Names used: 15-lipoxygenase-1; 15-LOX-1

Flores, A.M.; Li, L.; McHugh, N.G.; Aneskievich, B.J. Enzyme association with PPARgamma: evidence of a new role for 15-lipoxygenase type 2 (2005), Chem. Biol. Interact., 151, 121-132.
Organisms: Homo sapiens
Substrates and products: arachidonate + O2 -> (5Z,8Z,11Z,13E)-(15S)-15-hydroperoxyeicosa-5,8,11,13-tetraenoate
Localisation: membrane
Source tissue: breast cancer cell line; keratinocyte; MCF-7 cell
Cloning: expressed in CV-1 cells
Names used: 15-lipoxygenase type 2; 15-LOX-2

Wangensteen, H.; Miron, A.; Alamgir, M.; Rajia, S.; Samuelsen, A.B.; Malterud, K.E. Antioxidant and 15-lipoxygenase inhibitory activity of rotenoids, isoflavones and phenolic glycosides from Sarcolobus globosus (2006), Fitoterapia, 77, 290-295.
Organisms: Sarcolobus globosus
Substrates and products: arachidonate + O2 -> (5Z,8Z,11Z,13E)-(15S)-15-hydroperoxyeicosa-5,8,11,13-tetraenoate
Inhibitors (-): 11-hydroxytephrosin (IC50: 0.071 mM); 12alpha-hydroxydeguelin (IC50: 0.018 mM); 12alpha-hydroxyrotenone (IC50: 0.102 mM); 6,7-dimethoxy-2,3-dihydrochromone (IC50: 0.137 mM); 6-oxo-6alpha,12alpha-dehydrodeguelin; 6alpha,12alpha-12alpha-hydroxyelliptone (IC50: 0.062 mM); 6alpha,12alpha-dehydrodeguelin (IC50: 0.071 mM); barbigerone (IC50: 0.063 mM); genistein (IC50: above 0.167 mM); genistin (IC50: above 0.167 mM); glucosyringic acid (IC50: above 0.167 mM); isotachioside (IC50: above 0.167 mM); quercetin (IC50: 0.029 mM); sarcolobin (IC50: 0.06 mM); tachioside (IC50: above 0.167 mM); tephrosin (IC50: 0.064 mM); vanillic acid 4-O-beta-D-glucoside (IC50: 0.161 mM); villosinol
IC50: 0.018 mM for 12alpha-hydroxydeguelin (IC50: 0.018 mM); 0.029 mM for quercetin (IC50: 0.029 mM); 0.06 mM for sarcolobin (IC50: 0.06 mM); 0.062 mM for 6alpha,12alpha-12alpha-hydroxyelliptone (IC50: 0.062 mM); 0.063 mM for barbigerone (IC50: 0.063 mM); 0.064 mM for tephrosin (IC50: 0.064 mM); 0.071 mM for 11-hydroxytephrosin (IC50: 0.071 mM); 0.071 mM for 6alpha,12alpha-dehydrodeguelin (IC50: 0.071 mM); 0.102 mM for 12alpha-hydroxyrotenone (IC50: 0.102 mM); 0.137 mM for 6,7-dimethoxy-2,3-dihydrochromone (IC50: 0.137 mM); 0.161 mM for vanillic acid 4-O-beta-D-glucoside (IC50: 0.161 mM); 0.167 mM for genistein (IC50: above 0.167 mM); 0.167 mM for genistin (IC50: above 0.167 mM); 0.167 mM for glucosyringic acid (IC50: above 0.167 mM); 0.167 mM for tachioside (IC50: above 0.167 mM); 0.167 mM for isotachioside (IC50: above 0.167 mM)
Names used: 15-lipoxygenase; 15-LO

Cho, H.; Gallaher, D.D.; Csallany, A.S. Conjugated linoleic acid, cis-9,trans-11, is a substrate for pulmonary 15-lipoxygenase-1 in rat (2005), J. Agric. Food Chem., 53, 7262-7266.
Organisms: Rattus norvegicus
Substrates and products: linoleic acid + O2 -> 13-hydroxyoctadecadienoic acid; trans-10,cis-12-conjugated linoleic acid is not a substrate for 15-LOX-1
Inhibitors (-): nordihydroguaiaretic acid (0.0001-0.001 mM)
Source tissue: lung
Names used: 15-lipoxygenase-1; 15-LOX-1

Kelavkar, U.; Lin, Y.; Landsittel, D.; Chandran, U.; Dhir, R. The yin and yang of 15-lipoxygenase-1 and delta-desaturases: Dietary omega-6 linoleic acid metabolic pathway in prostate (2006), J. Carcinog., 5, 9-9.
Organisms: Homo sapiens
Substrates and products: eicosapentaenoic acid + O2 -> 15-hydroxyeicosapentaenoic acid; linoleic acid + O2 -> ?
Source tissue: prostate gland
Names used: 15-lipoxygenase-1; 15-LO-1

Bhattacharjee, A.; Xu, B.; Frank, D.A.; Feldman, G.M.; Cathcart, M.K. Monocyte 15-lipoxygenase expression is regulated by a novel cytosolic signaling complex with protein kinase C delta and tyrosine-phosphorylated Stat3 (2006), J. Immunol., 177, 3771-3781.
Organisms: Homo sapiens
Substrates and products: arachidonate + O2 -> (5Z,8Z,11Z,13E)-(15S)-15-hydroperoxyeicosa-5,8,11,13-tetraenoate
Source tissue: monocyte
Names used: 15-lipoxygenase; 15-LO

Kim, J.S.; Baek, S.J.; Bottone, F.G.; Sali, T.; Eling, T.E. Overexpression of 15-lipoxygenase-1 induces growth arrest through phosphorylation of p53 in human colorectal cancer cells (2005), Mol. Cancer Res., 3, 511-517.
Organisms: Homo sapiens
Substrates and products: arachidonate + O2 -> (5Z,8Z,11Z,13E)-(15S)-15-hydroperoxyeicosa-5,8,11,13-tetraenoate
Source tissue: colorectal cancer cell (HCT-116)
Application: medicine (tumorigenesis)
Names used: 15-LOX-1; arachidonate 15-lipoxygenase-1

Kong, J.; Sumaroka, M.; Eastmond, D.L.; Liebhaber, S.A. Shared stabilization functions of pyrimidine-rich determinants in the erythroid 15-lipoxygenase and alpha-globin mRNAs (2006), Mol. Cell. Biol., 26, 5603-5614.
Organisms: Homo sapiens
Names used: 15-lipoxygenase; 15-LOX

Kelavkar, U.P.; Parwani, A.V.; Shappell, S.B.; Martin, W.D. Conditional expression of human 15-lipoxygenase-1 in mouse prostate induces prostatic intraepithelial neoplasia: the FLiMP mouse model (2006), Neoplasia, 8, 510-522.
Organisms: Homo sapiens
Source tissue: prostate
Cloning: expressed in Mus musculus C57BL/6 prostate
Names used: 15-lipoxygenase-1; 15-LO-1; Alox15

Subbarayan, V.; Krieg, P.; Hsi, L.C.; Kim, J.; Yang, P.; Sabichi, A.L.; Llansa, N.; Mendoza, G.; Logothetis, C.J.; Newman, R.A.; Lippman, S.M.; Menter, D.G. 15-Lipoxygenase-2 gene regulation by its product 15-(S)-hydroxyeicosatetraenoic acid through a negative feedback mechanism that involves peroxisome proliferator-activated receptor gamma (2006), Oncogene, 25, 6015-6025.
Organisms: Homo sapiens
Substrates and products: arachidonate + O2 -> (5Z,8Z,11Z,13E)-(15S)-15-hydroperoxyeicosa-5,8,11,13-tetraenoate
Source tissue: prostate cancer cell; prostate gland
Names used: 15-lipoxygenase-2; 15-LO-2

Kim, K.S.; Chun, H.S.; Yoon, J.H.; Lee, J.G.; Lee, J.H.; Yoo, J.B. Expression of 15-lipoxygenase-1 in human nasal epithelium: its implication in mucociliary differentiation (2005), Prostaglandins Leukot. Essent. Fatty Acids, 73, 77-83.
Organisms: Homo sapiens, Mus musculus
Substrates and products: arachidonate + O2 -> (5Z,8Z,11Z,13E)-(15S)-15-hydroperoxyeicosa-5,8,11,13-tetraenoate [Mus musculus, Homo sapiens]; linoleic acid + O2 -> ? [Mus musculus, Homo sapiens]
Source tissue: nasal mucosa [Mus musculus, Homo sapiens]
Names used: 15-lipoxygenase-1 [Mus musculus, Homo sapiens]; 15-LO-1 [Mus musculus, Homo sapiens]

Jiang, W.G.; Watkins, G.; Douglas-Jones, A.; Mansel, R.E. Reduction of isoforms of 15-lipoxygenase (15-LOX)-1 and 15-LOX-2 in human breast cancer (2006), Prostaglandins Leukot. Essent. Fatty Acids, 74, 235-245.
Organisms: Homo sapiens
Substrates and products: arachidonate + O2 -> (5Z,8Z,11Z,13E)-(15S)-15-hydroperoxyeicosa-5,8,11,13-tetraenoate
Source tissue: breast cancer cell; mammary epithelial cell line; vascular endothelial cell
Names used: 15-lipoxygenase; 15-LOX-1; 15-LOX-2; 15-LOX-A; Alox15; ALOX15-2; epidermis-type 15-LOX; reticulocyte 15-LOX

Sen, M.; McHugh, K.; Hutzley, J.; Philips, B.J.; Dhir, R.; Parwani, A.V.; Kelavkar, U.P. Orthotopic expression of human 15-lipoxygenase (LO)-1 in the dorsolateral prostate of normal wild-type C57BL/6 mouse causes PIN-like lesions (2006), Prostaglandins Other Lipid Mediat., 81, 1-13.
Organisms: Homo sapiens
Substrates and products: arachidonate + O2 -> (5Z,8Z,11Z,13E)-(15S)-15-hydroperoxyeicosa-5,8,11,13-tetraenoate
Source tissue: prostate epithelium; PrSC cell; PrSMC cell
Cloning: expressed in Mus musculus C57BL/6
Names used: 15-lipoxygenase; 15-LO-1; LO-1

Fischer, K.A.; Van Leyen, K.; Lovercamp, K.W.; Manandhar, G.; Sutovsky, M.; Feng, D.; Safranski, T.; Sutovsky, P. 15-Lipoxygenase is a component of the mammalian sperm cytoplasmic droplet (2005), Reproduction, 130, 213-222.
Organisms: Babyrousa babyrussa, Equus caballus, Homo sapiens, Mus musculus, Sus scrofa
Substrates and products: arachidonate + O2 -> (5Z,8Z,11Z,13E)-(15S)-15-hydroperoxyeicosa-5,8,11,13-tetraenoate [Sus scrofa]
Localisation: cytoplasm [Mus musculus, Homo sapiens, Sus scrofa, Equus caballus, Babyrousa babyrussa]
Source tissue: sperm [Mus musculus, Homo sapiens, Sus scrofa, Equus caballus, Babyrousa babyrussa]; spermatozoon [Mus musculus, Homo sapiens, Sus scrofa, Equus caballus, Babyrousa babyrussa]
Molecular weight: 81000 Da (SDS-PAGE) [Sus scrofa]
Names used: 15-lipoxygenase [Mus musculus, Homo sapiens, Sus scrofa, Equus caballus, Babyrousa babyrussa]; 15-LOX [Mus musculus, Homo sapiens, Sus scrofa, Equus caballus, Babyrousa babyrussa]

Wang, D.; Chen, S.; Feng, Y.; Yang, Q.; Campbell, B.H.; Tang, X.; Campbell, W.B. Reduced expression of 15-lipoxygenase 2 in human head and neck carcinomas (2006), Tumour Biol., 27, 261-273.
Organisms: Homo sapiens
Substrates and products: arachidonate + O2 -> (5Z,8Z,11Z,13E)-(15S)-15-hydroperoxyeicosa-5,8,11,13-tetraenoate
Source tissue: A-253 cell (epidermoid carcinoma of the submandibular gland); FaDu cell (hypopharyngeal carcinoma); KB cell (epidermal carcinoma of the mouth); keratinocyte; MDA-1483 cell (carcinoma of the retromolar trigone region); UM-SCC-1 cell (squamous cell carcinoma of retromolar trigone); UM-SCC-17B cell (laryngeal carcinoma); UM-SCC-2 cell (squamous cell carcinoma of floor mouth)
Molecular weight: 76000 Da (SDS-PAGE)
Names used: 15-lipoxygenase 2; 15-LOX-2

Chawengsub, Y.; Aggarwal, N.T.; Nithipatikom, K.; Gauthier, K.M.; Anjaiah, S.; Hammock, B.D.; Falck, J.R.; Campbell, W.B. Identification of 15-hydroxy-11,12-epoxyeicosatrienoic acid as a vasoactive 15-lipoxygenase metabolite in rabbit aorta (2008), Am. J. Physiol. Heart Circ. Physiol., 294, H1348-H1356.
Organisms: Oryctolagus cuniculus
Natural substrates and products: arachidonate + O2 -> (5Z,8Z,11Z,13E)-(15S)-15-hydroperoxyeicosa-5,8,11,13-tetraenoate (product: is further metabolized by hydroperoxide isomerase to the acid-sensitive metabolite 15(S)-hydroxy-11,12-epoxyeicosatrienoic acid, which is hydrolyzed to 11,12,15-trihydroxyeicosatrienoic acid, by a soluble epoxid hydrolase, causing endothelium-dependent smooth muscle hyperpolarization and relaxations, mass spectrometrical metabolite analysis and pathway, overview)
Substrates and products: arachidonate + O2 -> (5Z,8Z,11Z,13E)-(15S)-15-hydroperoxyeicosa-5,8,11,13-tetraenoate
Source tissue: aorta
Names used: 15-lipoxygenase-I; 15-LO-I

Wen, Y.; Gu, J.; Vandenhoff, G.E.; Liu, X.; Nadler, J.L. Role of 12/15-lipoxygenase in the expression of MCP-1 in mouse macrophages (2008), Am. J. Physiol. Heart Circ. Physiol., 294, H1933-H1938.
Organisms: Mus musculus, Mus musculus C57BL/6
Protein: C57BL/6 mice [Mus musculus, Mus musculus C57BL/6]
Natural substrates and products: 2 arachidonate + 2 O2 + H+ -> (5Z,8Z,11Z,13E)-(15S)-15-hydroperoxyeicosa-5,8,11,13-tetraenoate + (5Z,8Z,11Z,13E)-(15S)-15-hydroxyeicosa-5,8,11,13-tetraenoate + H2O (product: (5Z,8Z,11Z,13E)-(15S)-15-hydroxyeicosa-5,8,11,13-tetraenoate slightly increases expression of monocyte chemoattractant protein MCP-1 in macrophages, also but more potent by 12(S)-hydroxyeicosatetranoic acid, overview) [Mus musculus, Mus musculus C57BL/6]
Substrates and products: 2 arachidonate + 2 O2 + H+ -> (5Z,8Z,11Z,13E)-(15S)-15-hydroperoxyeicosa-5,8,11,13-tetraenoate + (5Z,8Z,11Z,13E)-(15S)-15-hydroxyeicosa-5,8,11,13-tetraenoate + H2O (product: i.e. 15(S)-HPETE and 15(S)-HETE, the first is the predominant product) [Mus musculus, Mus musculus C57BL/6]; a bifunctional enzyme exhibiting 12-LO and 15-LO activity, the enzyme is also able to catalyze stereoselective oxidation of linoleic acid at position 13 over 9 to preferentially form 13(S)-hydroperoxyoctadienoic acid, which enhances MCP-1 expression, overview [Mus musculus, Mus musculus C57BL/6]
Source tissue: J-774A.1 cell (macrophage cell line) [Mus musculus]; macrophage (peritoneal) [Mus musculus]
Variants: 12/15-LO knockout mice show reduced monocyte chemoattractant protein MCP-1 expression [Mus musculus]
Names used: 12/15-lipoxygenase [Mus musculus]; 12/15-LO [Mus musculus]

Assimes, T.L.; Knowles, J.W.; Priest, J.R.; Basu, A.; Borchert, A.; Volcik, K.A.; Grove, M.L.; Tabor, H.K.; Southwick, A.; Tabibiazar, R.; Sidney, S.; Boerwinkle, E.; Go, A.S.; Iribarren, C.; Hlatky, M.A.; Fortmann, S.P.; Myers, R.M.; Kuhn, H.; Risch, N.; Quertermous, T. A near null variant of 12/15-LOX encoded by a novel SNP in ALOX15 and the risk of coronary artery disease (2008), Atherosclerosis, 198, 136-144.
Organisms: Homo sapiens
Protein: ALOX15 (P16050) (gene ALOX15)
Substrates and products: a bifunctional enzyme exhibiting 12-LO and 15-LO activity
Variants: T560M (naturally occurring enzyme mutant, the mutant shows 20fold reduced catalytic activity, genotyping using 12974 samples, the haplotypes show increased risk of coronary artery disease compared to non-carriers, overview)
Cloning: gene ALOX15, DNA and amino acid sequence determination and analysis of wild-type and mutant T560M, promoter sequence analysis, genotyping, overview, expression of wild-type and mutant enzymes in Escherichia coli and HEK-297 cells, the mutant shows a low expression level in both systems compared to the wild-type enzyme
Names used: 12/15-lipoxygenase; 12/15-LO

Jacquot, C.; Wecksler, A.T.; McGinley, C.M.; Segraves, E.N.; Holman, T.R.; van der Donk, W.A. Isotope sensitive branching and kinetic isotope effects in the reaction of deuterated arachidonic acids with human 12- and 15-lipoxygenases (2008), Biochemistry, 47, 7295-7303.
Organisms: Homo sapiens
Protein: two human isozymes: platelet 12-hLO, reticulocyte 15-hLO-1, and epithelial 15-hLO-2
Natural substrates and products: arachidonate + O2 -> (5Z,8Z,11Z,13E)-(15S)-15-hydroperoxyeicosa-5,8,11,13-tetraenoate (arachidonic acid metabolization by lipoxygenases, overview)
Substrates and products: arachidonate + O2 -> (5Z,8Z,11Z,13E)-(15S)-15-hydroperoxyeicosa-5,8,11,13-tetraenoate (regioselective oxidation is achieved through control over the position of hydrogen atom abstraction by the geometry and size of the enzyme active site and through control by the protein over the interaction of molecular oxygen with the generated delocalized substrate radical, analysis of catalytic mechanisms of lipoxygenases using 10,10-dideuterated arachidonic acid, 13,13-dideuterated arachidonic acid, and 0,10,13,13-d4-AA, overview; product: isozymes 15-hLO-1 and 15-hLO-2 also form small amounts of 11-HPETE, 8-HPETE, and 12-HPETE, the rate of 8/12-HPETE production by isozyme 15-hLO-1 with 13,13-dideuterated arachidonic acid as substrate is exeptionally high with 75% of overall production, overview); product distributions of lipoxygenases under various conditions, overview
Metals and ions: Fe2+ (required for the catalytic cycle of fatty acid oxidation by lipoxygenase, overview)
KM: 0.0025 mM for arachidonic acid (13,13-dideuterated arachidonic acid, pH 7.5, 25°C, recombinant isozyme 15-hLO-1); 0.0028 mM for arachidonic acid (10,10,13,13-tetradeuterated arachidonic acid, pH 7.5, 25°C, recombinant isozyme 15-hLO-1); 0.0034 mM for arachidonic acid (10,10-dideuterated arachidonic acid, pH 7.5, 25°C, recombinant isozyme 15-hLO-1); 0.0037 mM for arachidonic acid (unlabeled substrate, pH 7.5, 25°C, recombinant isozyme 15-hLO-1)
kcat: 1 s-1 for arachidonic acid (10,10,13,13-tetradeuterated arachidonic acid, pH 7.5, 25°C, recombinant isozyme 15-hLO-1); 2.49 s-1 for arachidonic acid (13,13-dideuterated arachidonic acid, pH 7.5, 25°C, recombinant isozyme 15-hLO-1); 9.26 s-1 for arachidonic acid (10,10-dideuterated arachidonic acid, pH 7.5, 25°C, recombinant isozyme 15-hLO-1); 9.93 s-1 for arachidonic acid (unlabeled substrate, pH 7.5, 25°C, recombinant isozyme 15-hLO-1)
Source tissue: epithelium (isozyme 15-hLO-2); reticulocyte (isozyme 15-hLO-1)
pH optimum: 7.5 (assay at)
Temperature optimum: 25 °C (assay at)
Cloning: expression of isozyme 15-hLO-1 as His-tagged enzyme, and of untagged isozyme 15-hLO-2
Purification: recombinant His-tagged isozyme 15-hLO-1 by nickel affinity chromatography, recombinant untagged isozyme 15-hLO-2 by ion exchange chromatography
Names used: 15-lipoxygenase